Pathway: malonyl-CoA biosynthesis
Organism: Nitrobacter winogradskyi (strain ATCC 25391 / DSM 10237 / CIP 104748 / NCIMB 11846 / Nb-255)

Class: Lipid metabolism

Sub-pathway: malonyl-CoA from acetyl-CoA
Step 1 of 1: Acetyl-coenzyme A carboxylase carboxyl transferase subunit alpha, gene accA (Nwi_0392), UniProt Q3SVN2, EC 2.1.3.15
  N(6)-carboxybiotinyl-L-lysyl-[protein] + acetyl-CoA = N(6)-biotinyl-L-lysyl-[protein] + malonyl-CoA [RHEA:54728]
  Location: Cytoplasm
  Function: Component of the acetyl coenzyme A carboxylase (ACC) complex. First, biotin carboxylase catalyzes the carboxylation of biotin on its carrier protein (BCCP) and then the CO(2) group is transferred by the carboxyltransferase to acetyl-CoA to form malonyl-CoA.
  Evidence for the pathway: by sequence model
Step 1 of 1: Acetyl-coenzyme A carboxylase carboxyl transferase subunit beta, gene accD (Nwi_0053), UniProt Q3SWM0, EC 2.1.3.15
  N(6)-carboxybiotinyl-L-lysyl-[protein] + acetyl-CoA = N(6)-biotinyl-L-lysyl-[protein] + malonyl-CoA [RHEA:54728]
  Location: Cytoplasm
  Evidence for the pathway: by sequence model
